2-Phenyl-1,3-propanediol monocarbamate (cpd16395) in ModelSEED biochemistry

formula C10H13NO3, charge 0, mass 195.0; SMILES NC(=O)OCC(CO)c1ccccc1; InChIKey JQVQIZWJBLGVRW-UHFFFAOYSA-N

KEGG C16586

Formed in:
- H2O + H+ + Felbamate => CO2 + NH3 + 2-Phenyl-1,3-propanediol monocarbamate (rxn12035)
Consumed in:
- 2-Phenyl-1,3-propanediol monocarbamate => Felbamate (rxn11833)
- NAD + 2-Phenyl-1,3-propanediol monocarbamate <=> NADH + H+ + 3-Carbamoyl-2-phenylpropionaldehyde (rxn11834, EC 1.1.1.1)